Organism: Homo sapiens
General function: Translation, ribosomal structure and biogenesis
Specific function: May have S-adenosyl-L-methionine-dependent methyl- transferase activity (Potential)
Domains: Nol1_Nop2_Fmu (PF01189)

Associated metabolites:
S-Adenosylmethionine

References:
PMID 14702039, PMID 15815621, PMID 15489334

Protein: Putative methyltransferase NSUN7 (gene NSUN7, UniProt Q8NE18, HMDBP09029, locus 4p14); also called NOL1/NOP2/Sun domain family member 7